insuetusin B13 biosynthetic gene cluster (FunBGCs FBGC00035)

Organism: Aspergillus insuetus CBS 107.25
Core enzymes: TC (Pyr4)

Genes, in cluster order
- insB1 (528 aa, -): acetyltransferase InsB1
- insB2 (239 aa, -): terpene cyclase InsB2
- insB3 (257 aa, -): short-chain dehydrogenase/reductase InsB3
- insB4 (311 aa, +): 2OG-Fe(II)-dependent dioxygenase InsB4
- insB5 (279 aa, -): 2OG-Fe(II)-dependent dioxygenase InsB5
- insB6 (595 aa, -): major facilitator superfamily transporter InsB6
- insB7 (338 aa, +): short-chain dehydrogenase/reductase InsB7

References: PMID 36277653, doi:10.1039/d2sc02994d